Organism: Dehalococcoides mccartyi (strain CBDB1)

Sub-pathway: L-seryl-tRNA(Sec) from L-serine and tRNA(Sec)
Step 1 of 1: Serine--tRNA ligase, gene serS (cbdbA554), UniProt Q3ZWY0, EC 6.1.1.11
  tRNA(Ser) + L-serine + ATP = L-seryl-tRNA(Ser) + AMP + diphosphate + H(+) [RHEA:12292]
  tRNA(Sec) + L-serine + ATP = L-seryl-tRNA(Sec) + AMP + diphosphate + H(+) [RHEA:42580]
  Location: Cytoplasm
  Function: Catalyzes the attachment of serine to tRNA(Ser). Is also able to aminoacylate tRNA(Sec) with serine, to form the misacylated tRNA L-seryl-tRNA(Sec), which will be further converted into selenocysteinyl-tRNA(Sec).
  Evidence for the pathway: by sequence model

Pathway: selenocysteinyl-tRNA(Sec) biosynthesis (aminoacyl-trna biosynthesis) in Dehalococcoides mccartyi (strain CBDB1).
